# E3 ubiquitin-protein ligase NHLRC1
KEGG ortholog K10602
Symbol: NHLRC1
EC: 2.3.2.27

[Pathways]
  Ubiquitin mediated proteolysis (map04120)

[Diseases]
  Progressive myoclonic epilepsy (H00810)
  Myoclonic epilepsy of Lafora (H01994)

[Functional classification]
  KEGG Orthology (KO) > Brite Hierarchies > Protein families: genetic information processing > Ubiquitin system
  Enzymes > 2. Transferases > 2.3  Acyltransferases > 2.3.2  Aminoacyltransferases > 2.3.2.27  RING-type E3 ubiquitin transferase
  Ubiquitin system > Ubiquitin ligases (E3) > Single Ring-finger type E3 > Other single Ring-finger type E3

[Genes in model organisms]
  Homo sapiens (human): NHLRC1
  Mus musculus (house mouse): Nhlrc1
  Rattus norvegicus (rat): Nhlrc1

[References]
  Sharma J et al. Lafora disease ubiquitin ligase malin promotes proteasomal degradation of neuronatin and regulates glycogen synthesis. Neurobiol Dis 44:133-41 (2011) doi:10.1016/j.nbd.2011.06.013
  Cheng A et al. A role for AGL ubiquitination in the glycogen storage disorders of Lafora and Cori's disease. Genes Dev 21:2399-409 (2007) doi:10.1101/gad.1553207
